Compound: Canaliculatol
KEGG compound C10249

Properties:
- Formula: C42H32O9
- Exact mass: 680.2046
- Mol weight: 680.70

Classification:
- Phytochemical compounds > Shikimate / acetate-malonate pathway derived compounds > Stilbenoids > Stilbenoid dimers, stilbenoid oligomers and bis(bibenzyl)s

Cross-references:
- CAS: 114488-83-4
- PubChem: 12435
- ChEBI: 3344
- KNApSAcK: C00002873
- J-GLOBAL: J2.772.110I
